Organism: Homo sapiens
Source: PhosphoSitePlus regulatory sites

Modified sites with a known effect (1):
- S1632 phosphorylation: SLPLRRPsYTLGMKS | domain SPAR_C | function: molecular association, regulation | protein binding: PSD-95 (induced) | note: Fluorescence Polarization | PMID 22117215

Protein: SIPA1L1 (signal induced proliferation associated 1 like 1)
Protein type: GAP; GAP, Ras
UniProt: O43166
